Valine, leucine and isoleucine degradation in Corynebacterium striatum
Subsystem of iCstr1054FB23 (BioModels MODEL2304270001), a genome-scale metabolic model of Corynebacterium striatum. It holds 11 reactions and 15 genes.

reaction | equation | compartment | EC | gene rule | PMID
3-hydroxyacyl-CoA dehydratase (3-hydroxyisobutyryl-CoA) (mitochondria) | 2-Methylprop-2-enoyl-CoA + H2O -> (S)-3-Hydroxyisobutyryl-CoA | default | 4.2.1.17 | I6I11_07065 or I6I11_08695 or I6I11_00350 | -
2 Methylprop 2 enoyl CoA  2 Methylbut 2 enoyl CoA | Trans-2-Methylbut-2-enoyl-CoA + H2O -> (S)-3-Hydroxy-2-methylbutyryl-CoA | default | 4.2.1.17 | I6I11_07065 or I6I11_08685 or I6I11_08695 or I6I11_00350 | -
3 hydroxyacyl CoA dehydrogenase  2 Methylacetoacetyl CoA | (S)-3-Hydroxy-2-methylbutyryl-CoA + NAD+ <-> 2-Methyl-3-acetoacetyl-CoA + H+ + NADH | default | 1.1.1.178, 1.1.1.35 | I6I11_12560 or I6I11_00375 or I6I11_05885 | -
2-Methylacetyl-CoA thiolase | 2-Methyl-3-acetoacetyl-CoA + CoA -> Acetyl-CoA + Propanoyl-CoA | default | 2.3.1.16, 2.3.1.9 | I6I11_06710 or I6I11_00340 | -
Acetyl-CoA C-acetyltransferase | 2 Acetyl-CoA <-> Acetoacetyl-CoA + CoA | default | 2.3.1.9 | I6I11_08690 or I6I11_12565 or I6I11_00340 | -
Propionyl-CoA carboxylase | ATP + Bicarbonate + Propanoyl-CoA -> ADP + H+ + (S)-Methylmalonyl-CoA + Phosphate | default | 6.4.1.3 | I6I11_12325 and I6I11_12370 | -
Isoleucine transaminase | 2-Oxoglutarate + L-Isoleucine <-> (S)-3-Methyl-2-oxopentanoate + L-Glutamate | default | 2.6.1.42 | I6I11_04855 | -
Leucine transaminase | 2-Oxoglutarate + L-Leucine <-> 4-Methyl-2-oxopentanoate + L-Glutamate | default | 2.6.1.42, 2.6.1.6, 2.6.1.67 | I6I11_04855 | -
Valine transaminase | 2-Oxoglutarate + L-Valine <-> 3-Methyl-2-oxobutanoate + L-Glutamate | default | 2.6.1.42, 2.6.1.6 | I6I11_04855 | -
3-Methylbutanoyl-CoA:(acceptor) 2,3-oxidoreductase | FAD + Isovaleryl-CoA <-> 3-Methylbut-2-enoyl-CoA + FADH2 + 2 H+ | default | 1.3.8.4, 1.3.8.7, 1.3.99.10 | - | -
Methylmalonate semialdehyde dehydrogenase | 2-Methyl-3-oxopropanoate + CoA + NAD+ -> CO2 + NADH + Propanoyl-CoA | default | 1.2.1.27 | I6I11_00395 | -

Genes: I6I11_08690, I6I11_12565, I6I11_00340, I6I11_07065, I6I11_08695, I6I11_00350, I6I11_08685, I6I11_12560, I6I11_00375, I6I11_05885, I6I11_04855, I6I11_06710, I6I11_00395, I6I11_12325, I6I11_12370